Ortholog: D-lactate dehydratase / protein deglycase
KEGG ortholog K05523
Symbol: hchA
EC: 4.2.1.130, 3.5.1.124

Reactions catalysed:
- (R)-Lactate <=> Methylglyoxal + H2O (R09796)

Pathways:
- Pyruvate metabolism (map00620)
- Metabolic pathways (map01100)
- Microbial metabolism in diverse environments (map01120)

Functional classification:
- KEGG Orthology (KO) > Brite Hierarchies > Protein families: metabolism > Peptidases and inhibitors
- Enzymes > 3. Hydrolases > 3.5  Acting on carbon-nitrogen bonds, other than peptide bonds > 3.5.1  In linear amides > 3.5.1.124  protein deglycase
- Enzymes > 4. Lyases > 4.2  Carbon-oxygen lyases > 4.2.1  Hydro-lyases > 4.2.1.130  D-lactate dehydratase
- Peptidases and inhibitors > Cysteine peptidases > Family C56: PfpI endopeptidase family

Genes in model organisms:
- Escherichia coli K-12 MG1655: hchA
- Pseudomonas aeruginosa PAO1: PA1135

Cross-references:
- COG: COG0693
- GO: 0019172 0036524

References:
- Lee SJ et al. Crystal structures of human DJ-1 and Escherichia coli Hsp31, which share an evolutionarily conserved domain. J Biol Chem 278:44552-9 (2003) doi:10.1074/jbc.M304517200
- Subedi KP et al. Hsp31 of Escherichia coli K-12 is glyoxalase III. Mol Microbiol 81:926-36 (2011) doi:10.1111/j.1365-2958.2011.07736.x
- Malki A et al. Peptidase activity of the Escherichia coli Hsp31 chaperone. J Biol Chem 280:14420-6 (2005) doi:10.1074/jbc.M408296200
